Reaction: Acetyl-CoA + Acetyldithio-CoA <-> Coenzyme A + 3-Oxobutanoyldithio-CoA (SABIO-RK)

Bos taurus: acetyl-CoA C-acyltransferase (EC 2.3.1.16), ACAA2 (Q3T0R7). Source: An acyl-coenzyme A chain length dependent assay for 3-oxoacyl-coenzyme A thiolases employing acetyldithio-coenzyme A (PMID 2048733).
  - Acetyl-CoA + Acetyldithio-CoA => 3-Oxobutanoyldithio-CoA + Coenzyme A; tissue liver; Vmax 9.833e-08 mol s^-1 g^-1, concentration(Acetyl-CoA) 3e-05 to 0.0011 M, concentration(Acetyldithio-CoA) 0.0002 M
Sus scrofa: acetyl-CoA C-acyltransferase (EC 2.3.1.16), LCTHIO (Q9TUF6). Source: An acyl-coenzyme A chain length dependent assay for 3-oxoacyl-coenzyme A thiolases employing acetyldithio-coenzyme A (PMID 2048733).
  - Acetyl-CoA + Acetyldithio-CoA => 3-Oxobutanoyldithio-CoA + Coenzyme A; tissue heart; rate law Michaelis-Menten; pH 8.5, 25 °C; Vmax 1.567e-06 mol s^-1 g^-1, Km(Acetyl-CoA) 2.1e-05 M, concentration(Acetyldithio-CoA) 0.0002 M, concentration(Acetyl-CoA) 3e-05 to 0.0011 M
  - Acetyldithio-CoA + Acetyl-CoA => 3-Oxobutanoyldithio-CoA + Coenzyme A; tissue heart; rate law Michaelis-Menten; pH 8.5, 25 °C; Vmax 5.5e-08 mol s^-1 g^-1, concentration(Acetyldithio-CoA) 0.0002 M, Km(Acetyl-CoA) 5.26e-05 M, concentration(Acetyl-CoA) 3e-05 to 0.0011 M